# Trifunctional enzyme
Type: complex
Organism: Homo sapiens
Identifier: SIGNOR-C564
Members: HADHA, HADHB

Curated causal relations that act on it:
1. HADHA (Trifunctional enzyme subunit alpha, mitochondrial) is a component of Trifunctional enzyme (complex).
  Evidence (PMID 30850536; Homo sapiens): Fatty acid β-oxidation is the major energy-producing process in all tissues and is performed by four consecutive reactions that cleave fatty acids. Mitochondrial trifunctional protein (TFP) performs the last three of these four reactions. TFP is composed of two subunits: the α-subunit contains the first two of the remaining three activities (ECH and HAD), while the β-subunit bears the KT activity (Fig. 1).
2. HADHB (Trifunctional enzyme subunit beta, mitochondrial) is a component of Trifunctional enzyme (complex).
  Evidence (PMID 30850536; Homo sapiens): Fatty acid β-oxidation is the major energy-producing process in all tissues and is performed by four consecutive reactions that cleave fatty acids. Mitochondrial trifunctional protein (TFP) performs the last three of these four reactions. TFP is composed of two subunits: the α-subunit contains the first two of the remaining three activities (ECH and HAD), while the β-subunit bears the KT activity (Fig. 1).